Receptor: EPHA5
Organism: Homo sapiens
Protein name: Ephrin type-A receptor 5

Ligands in cell-cell communication lists:
- EFNA5 (Ephrin-A5): listed by Baccin 2019 (via LIANA), CellCall (via LIANA), CellChatDB (via LIANA), CellChatDB v2, CellPhoneDB (via LIANA), CellPhoneDB v5, CellTalkDB, Cellinker (via LIANA), ConnectomeDB2025, EMBRACE (via LIANA), HPMR (via LIANA), ICELLNET v2, LIANA consensus, LRdb, NicheNet v1, NicheNet v2, OmniPath ligrecextra, Pavlicev 2017, Ramilowski 2015, connectomeDB2020, iTALK; EPHA signalling; cell-cell contact; Signaling by Ephrin; ligand-receptor; Growth factor: Ephrins; plasma membrane ligand; inferred from the human pair; literature supported; stimulation; PMID 15114347, 24003208, 11114742, 9330863, 10531456, 22568954, 9267020, 23331499, 18988627
- EFNA1 (Ephrin-A1): listed by Baccin 2019 (via LIANA), CellCall (via LIANA), CellChatDB (via LIANA), CellChatDB v2, CellPhoneDB (via LIANA), CellPhoneDB v5, CellTalkDB, Cellinker (via LIANA), ConnectomeDB2025, EMBRACE (via LIANA), ICELLNET v2, LIANA consensus, LRdb, NicheNet v1, NicheNet v2, OmniPath ligrecextra, Pavlicev 2017, Ramilowski 2015, connectomeDB2020, iTALK; EPHA signalling; cell-cell contact; Signaling by Ephrin; ligand-receptor; Growth factor: Ephrins; plasma membrane ligand; inferred from the human pair; literature supported; stimulation; PMID 15114347, 24003208, 11114742, 9330863, 8755474, 22568954, 9576626, 23331499
- EFNA2 (Ephrin-A2): listed by Baccin 2019 (via LIANA), CellCall (via LIANA), CellChatDB (via LIANA), CellChatDB v2, CellPhoneDB (via LIANA), CellPhoneDB v5, CellTalkDB, Cellinker (via LIANA), ConnectomeDB2025, EMBRACE (via LIANA), ICELLNET v2, LIANA consensus, LRdb, NicheNet v1, NicheNet v2, OmniPath ligrecextra, Pavlicev 2017, Ramilowski 2015, connectomeDB2020, iTALK; EPHA signalling; cell-cell contact; Signaling by Ephrin; ligand-receptor; Growth factor: Ephrins; plasma membrane ligand; inferred from the human pair; literature supported; stimulation; PMID 15114347, 24003208, 11114742, 9330863, 10531456, 22568954, 23331499, 9576626, 10072375
- EFNA3 (Ephrin-A3): listed by Baccin 2019 (via LIANA), CellCall (via LIANA), CellChatDB (via LIANA), CellChatDB v2, CellPhoneDB (via LIANA), CellPhoneDB v5, CellTalkDB, Cellinker (via LIANA), ConnectomeDB2025, EMBRACE (via LIANA), ICELLNET v2, LIANA consensus, LRdb, NicheNet v1, NicheNet v2, OmniPath ligrecextra, Pavlicev 2017, Ramilowski 2015, connectomeDB2020, iTALK; EPHA signalling; cell-cell contact; Signaling by Ephrin; ligand-receptor; Growth factor: Ephrins; plasma membrane ligand; inferred from the human pair; literature supported; stimulation; PMID 15114347, 24003208, 11114742, 9330863, 10516308, 22568954, 23331499, 9576626
- EFNA4 (Ephrin-A4): listed by Baccin 2019 (via LIANA), CellCall (via LIANA), CellChatDB (via LIANA), CellChatDB v2, CellPhoneDB (via LIANA), CellPhoneDB v5, CellTalkDB, Cellinker (via LIANA), ConnectomeDB2025, EMBRACE (via LIANA), ICELLNET v2, LIANA consensus, LRdb, NicheNet v1, NicheNet v2, OmniPath ligrecextra, Pavlicev 2017, Ramilowski 2015, connectomeDB2020, iTALK; EPHA signalling; cell-cell contact; Signaling by Ephrin; ligand-receptor; Growth factor: Ephrins; plasma membrane ligand; inferred from the human pair; literature supported; stimulation; PMID 15114347, 24003208, 11114742, 9330863, 10607706, 8755474, 22568954, 23331499, 9576626
- 24-Epibrassinolide: listed by MetaLinksDB; metabolite binding; score 339
- ADP: listed by MetaLinksDB; metabolite binding; score 955
- ANXA1 (Annexin A1): listed by NicheNet v1; predicted
- Chloride ion: listed by MetaLinksDB; metabolite binding; score 814
- EFNB1 (Ephrin-B1): listed by NicheNet v1; predicted
- EFNB2 (Ephrin-B2): listed by NicheNet v1; predicted
- EFNB3 (Ephrin-B3): listed by NicheNet v1; predicted
- Fumaric acid: listed by MetaLinksDB; metabolite binding; score 428
- L-2,4-diaminobutyric acid: listed by MetaLinksDB; metabolite binding; score 428
- PTPRF (Receptor-type tyrosine-protein phosphatase F): listed by NicheNet v1; predicted
- RET (Proto-oncogene tyrosine-protein kinase receptor Ret): listed by NicheNet v1; predicted
- Sulfate: listed by MetaLinksDB; metabolite binding; score 800
- Sunitinib: listed by MetaLinksDB; metabolite binding; score 360
- beta-Sitostenone: listed by MetaLinksDB; metabolite binding; score 428